A biochemical reaction

Equation:
Carboxybiotinyl-[protein] + H+ <=> Biotinyl-[protein] + CO2

Compounds:
  CO2 (C00011, CO2)
  H+ (C00080, H)
  Biotinyl-[protein] (C18046, C17H27N5O4SR2)
  Carboxybiotinyl-[protein] (C18047, C18H26N5O6SR2)

Substrate-product pairs:
  Biotinyl-[protein] / Carboxybiotinyl-[protein] (RC00253)

This reaction is carboxybiotinyl-[protein] carboxy-lyase.
KEGG reaction R09509

Enzymes:
  carboxybiotin decarboxylase (EC 7.2.4.1)

Orthologs:
  carboxybiotin decarboxylase (madB, oadB, K20509)

Comment:
  requires Na+ and acts as a sodium pump

Cross-references:
  RHEA: 43339
